Scott2024 - Genome-scale metabolic model of Clostridium luticellarii (BioModels MODEL2411260001): Propanoate metabolism
Organism: Clostridium luticellarii
5 reactions and 8 genes.
The model assigns no subsystems; reactions are grouped by the KEGG pathway of their KEGG reaction, so a group may be only a fragment of its pathway.

- 2 Acetyl-CoA <-> Acetoacetyl-CoA + CoA in the cytosol. Acetyl-CoA C-acetyltransferase (EC 2.3.1.9), no gene assigned.
- Acetyl-CoA + ATP + Bicarbonate -> ADP + H+ + Malonyl CoA + Phosphate in the cytosol. Acetyl-CoA carboxylase (EC 6.4.1.2), encoded by CLJU_RS20735 [PRR85640.1] and CLJU_RS20740 [PRR85641.1] and CLJU_RS20745 [PRR85642.1] and CLJU_RS20755 [PRR85644.1].
- Dihydroxyacetone phosphate -> Methylglyoxal + Phosphate in the cytosol. Methylglyoxal synthase (EC 4.2.3.3), encoded by CLJU_RS03595 [PRR85760.1].
- 2-Oxobutanoate + CoA -> Formate + Propanoyl-CoA in the cytosol. 2-Oxobutanoate formate lyase (EC 2.3.1.54), encoded by CLJU_RS05805 [PRR85260.1] and CLJU_RS05810 [PRR85259.1]. Closed in the default model.
- Phosphate + Propanoyl-CoA -> CoA + Propanoyl phosphate in the cytosol. Phosphate acetyltransferase (EC 2.3.1.8, 2.3.1.222), encoded by CLJU_RS06260 [PRR86420.1].

Genes: CLJU_RS20735, CLJU_RS20740, CLJU_RS20745, CLJU_RS20755, CLJU_RS03595, CLJU_RS05805, CLJU_RS05810, CLJU_RS06260